Reaction: Periplasmic O antigen group O:9 polysaccharide with a long chain length (25 repeat units) + 24 undecaprenyl diphosphate = 25 Undecaprenyl-diphosphate-galactose-(alpha 1->3)-rhamnose-(alpha 1->4)-mannose-(alpha1->3)-tyvelose
Not balanced or not checked.
Compounds:
- Periplasmic O antigen group O:9 polysaccharide with a long chain length (25 repeat units) (MNXM1092420; biggM:OA9__L)
- undecaprenyl diphosphate (MNXM1364680; chebi:53042), C55H92O7P2, charge 0, SMILES CC(C)=CCCC(C)=CCCC(C)=CCCC(C)=CCCC(C)=CCCC(C)=CCCC(C)=CCCC(C)=CCCC(C)=CCCC(C)=CCCC(C)=CCOP(=O)(O)OP(=O)(O)O
- Undecaprenyl-diphosphate-galactose-(alpha 1->3)-rhamnose-(alpha 1->4)-mannose-(alpha1->3)-tyvelose (MNXM1094353; biggM:udcdpgal_a1_3_rmn_a1_4_man_a1_3_tyv)

The same reaction in each source database:
- BiGG: 24 Undecaprenyl diphosphate + Periplasmic O antigen group O:9 polysaccharide with a long chain length (25 repeat units) = 25 Undecaprenyl-diphosphate-galactose-(alpha 1->3)-rhamnose-(alpha 1->4)-mannose-(alpha1->3)-tyvelose

Names: O-antigen group O:9 polymerase for a long O antigen chain length (16-35 repeat units)

Source identifiers: BiGG OA9PL
MetaNetX MNXR160123
